cutin biosynthesis (MetaCyc pathway)

21 reactions in ModelSEED biochemistry, ordered through shared intermediates.

1. H2O + Palmitoyl-CoA => CoA + H+ + Palmitate
  Palmitoyl-CoA hydrolase, rxn00943; EC 3.1.2.2, 3.1.2.22; dG'0 -6.7 +/- 1.5 kcal/mol (dGPredictor)
2. O2 + Palmitate + Reduced flavin <=> H2O + Flavin
  unnamed reaction, rxn46340
3. H2O + cis-octadec-9-enoyl-coa => CoA + H+ + Oleate
  RXN-9666.c, rxn12329; EC 3.1.2.-, 3.1.2.2; dG'0 -6.7 +/- 1.5 kcal/mol (dGPredictor)
4. Oleate + A-LIPID-HYDROPEROXIDE <=> cis-9,10-Epoxystearic acid + Alcohols
  RXN-9804.c, rxn25849; EC 1.11.-.-
5. NADPH + O2 + H+ + cis-9,10-Epoxystearic acid => H2O + NADP + 9,10-Epoxy-18-hydroxystearate
  cis-9,10-epoxystearate,NADPH:oxygen oxidoreductase (18-hydroxylating), rxn16291; EC 1.14.-.-, 1.14.13.-
6. H2O + 9,10-Epoxy-18-hydroxystearate <=> 9,10,18-Trihydroxystearate
  9,10-epoxy-18-hydroxystearate hydrolase, rxn16304; EC 3.3.2.-; dG'0 3.8 +/- 0.7 kcal/mol (eQuilibrator)
7. NADPH + O2 + H+ + 16-Hydroxypalmitate => H2O + NADP + 10,16-Dihydroxyhexadecanoic acid
  16-hydroxypalmitate,NADPH:oxygen oxidoreductase (10-hydroxylating), rxn16298; EC 1.14.-.-
8. NADP + 16-Hydroxypalmitate <=> NADPH + H+ + 16-Oxo-palmitate
  RXN-9802.c, rxn25847; EC 1.1.1.-; dG'0 6.9 +/- 0.3 kcal/mol (eQuilibrator)
9. H2O + NADP + 16-Oxo-palmitate => NADPH + 2 H+ + Hexadecanedioate
  RXN-9803.c, rxn25848; EC 1.2.1.-; dG'0 -9.0 +/- 0.4 kcal/mol (eQuilibrator)
10. ATP + CoA + 16-Hydroxypalmitate <=> PPi + AMP + 16-hydroxy-hexadecanoyl-CoA
  unnamed reaction, rxn42755; dG'0 -3.2 +/- 1.6 kcal/mol (dGPredictor)
11. NADPH + O2 + H+ + 16-hydroxy-hexadecanoyl-CoA => H2O + NADP + 10,16-dihydroxypalmitoyl-CoA
  unnamed reaction, rxn43087
12. NADPH + O2 + H+ + 9,10-Dihydroxystearic acid => H2O + NADP + 9,10,18-Trihydroxystearate
  9,10-dihydroxystearate,NADPH:oxygen oxidoreductase (18-hydroxylating), rxn16300; EC 1.14.-.-, 1.14.13.-
13. H2O + cis-9,10-Epoxystearic acid <=> 9,10-Dihydroxystearic acid
  9,10-epoxystearate hydrolase, rxn16306; EC 3.3.2.-; dG'0 3.8 +/- 0.7 kcal/mol (eQuilibrator)
14. O2 + 9,10-Dihydroxystearic acid + Reduced flavin <=> H2O + H+ + Flavin + 9,10,18-Trihydroxystearate
  unnamed reaction, rxn46531
15. 18-Hydroxyoleate + A-LIPID-HYDROPEROXIDE <=> 9,10-Epoxy-18-hydroxystearate + Alcohols
  RXN-1064.c, rxn20994; EC 1.11.-.-
16. NADP + 18-Hydroxyoleate <=> NADPH + H+ + 18-Oxooleate
  RXN-2121.c, rxn23772; EC 1.1.1.-; dG'0 6.9 +/- 0.3 kcal/mol (eQuilibrator)
17. H2O + NADP + 18-Oxooleate => NADPH + 2 H+ + Octadec-9-ene-1,18-dioic-acid
  RXN-2122.c, rxn23773; EC 1.2.1.-; dG'0 -9.0 +/- 0.4 kcal/mol (eQuilibrator)
18. O2 + cis-9,10-Epoxystearic acid + Reduced flavin <=> H2O + H+ + Flavin + 9,10-Epoxy-18-hydroxystearate
  unnamed reaction, rxn41607
19. 18-Hydroxyoleate + A-LIPID-HYDROPEROXIDE <=> Alcohol + 9,10-Epoxy-18-hydroxystearate
  unnamed reaction, rxn42893
20. O2 + Oleate + Reduced flavin <=> H2O + H+ + Flavin + 18-Hydroxyoleate
  unnamed reaction, rxn45081
21. Oleate + A-LIPID-HYDROPEROXIDE <=> Alcohol + cis-9,10-Epoxystearic acid
  unnamed reaction, rxn45647

Classes: Cell Structure Biosynthesis; Fatty Acid and Lipid Biosynthesis

Contained in: Epidermal Structures; Plant Cell Structures